MRPS5: innate immunity interactions
Curated in InnateDB. Organism: Homo sapiens.

- ZC3H3 interacts with MRPS5 (physical association). anti bait coimmunoprecipitation, epithelial cell, embryonic kidney cell line, PMID 26186194
- ZNF707 interacts with MRPS5 (physical association). anti tag coimmunoprecipitation, epithelial cell, embryonic kidney cell line, PMID 26186194